phosphite dehydrogenase
Rhea reaction RHEA:13173

Enzyme classification: EC 1.20.1.1, phosphite dehydrogenase
Equation: phosphite + NAD(+) + H2O = phosphate + NADH + 3 H(+)
Left side:
- phosphite [phosphorous acid]: CHEBI:36361; formula H3O3P, charge 0; SMILES OP(O)O
- NAD(+) [NAD(1−)]: CHEBI:57540; formula C21H26N7O14P2, charge -1; SMILES NC(=O)c1ccc[n+]([C@@H]2O[C@H](COP(=O)([O-])OP(=O)([O-])OC[C@H]3O[C@@H](n4cnc5c(N)ncnc54)[C@H](O)[C@@H]3O)[C@@H](O)[C@H]2O)c1
- H2O [water]: CHEBI:15377; formula H2O, charge 0; SMILES O
Right side:
- phosphate [hydrogenphosphate]: CHEBI:43474; formula HO4P, charge -2; SMILES O=P([O-])([O-])O
- NADH [NADH(2−)]: CHEBI:57945; formula C21H27N7O14P2, charge -2; SMILES NC(=O)C1=CN([C@@H]2O[C@H](COP(=O)([O-])OP(=O)([O-])OC[C@H]3O[C@@H](n4cnc5c(N)ncnc54)[C@H](O)[C@@H]3O)[C@@H](O)[C@H]2O)C=CC1
- 3 x H(+) [hydron]: CHEBI:15378; formula H, charge 1; SMILES [H+]
Reaction SMILES (left to right): [H]OP(O[H])O[H].NC(=O)C1=CC=C[N+]([C@@H]2O[C@H](COP(=O)([O-])OP(=O)([O-])OC[C@H]3O[C@@H](N4C=NC5=C4N=CN=C5N)[C@H](O)[C@@H]3O)[C@@H](O)[C@H]2O)=C1.[H]O[H]>>O=P([O-])([O-])O.NC(=O)C1=CN([C@@H]2O[C@H](COP(=O)([O-])OP(=O)([O-])OC[C@H]3O[C@@H](N4C=NC5=C4N=CN=C5N)[C@H](O)[C@@H]3O)[C@@H](O)[C@H]2O)C=CC1.[H+].[H+].[H+]
Status: approved, chemically balanced.
Gene Ontology function: GO:0050609 phosphonate dehydrogenase activity
Cross-references: MetaCyc 1.20.1.1-RXN; KEGG R05746

Enzymes curated in Swiss-Prot (1 proteins, 1 organisms):
- Stutzerimonas stutzeri (Pseudomonas stutzeri): ptxD, Phosphite dehydrogenase (O69054; experimental; PMID:11278981)

Literature: PMID:11278981, PMID:11456941, PMID:15888310
